Organism: Aspergillus fumigatus (strain ATCC MYA-4609 / CBS 101355 / FGSC A1100 / Af293) (Neosartorya fumigata)

Member: Phosphatidylethanolamine N-methyltransferase, gene cho2, UniProt Q4WZS1, EC 2.1.1.17
  a 1,2-diacyl-sn-glycero-3-phosphoethanolamine + S-adenosyl-L-methionine = a 1,2-diacyl-sn-glycero-3-phospho-N-methylethanolamine + S-adenosyl-L-homocysteine + H(+) [RHEA:11164]
  Location: Endoplasmic reticulum membrane; Multi-pass membrane protein
  Function: Catalyzes the first step of the methylation pathway of phosphatidylcholine biosynthesis, the SAM-dependent methylation of phosphatidylethanolamine (PE) to phosphatidylmonomethylethanolamine (PMME).
  Evidence for the pathway: by sequence model

Pathway: phosphatidylcholine biosynthesis (phospholipid metabolism) in Aspergillus fumigatus (strain ATCC MYA-4609 / CBS 101355 / FGSC A1100 / Af293) (Neosartorya fumigata).
